Peropuvirus RNA-directed RNA polymerase
KEGG ortholog K26619
Symbol: RdRp
